Regulated entity: SIKE1
Type: protein
Organism: Homo sapiens
Identifier: Q9BRV8
Protein name: Suppressor of IKBKE 1

Curated causal relations that act on it:
1. TBK1 (Serine/threonine-protein kinase TBK1) up-regulates the quantity of SIKE1 by phosphorylation at Ser187 (LRELLSIsSESLQAR), Ser185 (KELRELLsISSESLQ), Ser188 (RELLSISsESLQARK), Ser190 (LLSISSEsLQARKEN), Ser133 (PVLKAHQsHSAEIES), Ser198 (LQARKENsMDTASQA).
  Evidence (PMID 23649622; Homo sapiens, HEK-293 cell; done): TBK1 phosphorylates SIKE on six serine residues that mimic the IRF3 phosphorylation sequence.Serines are listed from left to right: 133, 185, 187, 188, 190, and 198.
  Evidence (PMID 23649622; Homo sapiens, HEK-293 cell; done): TBK1 phosphorylates SIKE on six serine residues that mimic the IRF3 phosphorylation sequence.TBK1-SIKE interactions were modulated by SIKE phosphorylation, clustered in the C-terminal portion of SIKE (Ser-133, -185, -187, -188, -190, and -198). Here, we describe the mechanism by which suppressor of IKKε (SIKE) inhibits TBK1-mediated phosphorylation of interferon regulatory factor 3 (IRF3), which is essential to type I interferon production. Kinetic analyses showed that SIKE not only inhibits IRF3 phosphorylation but is also a high affinity TBK1 substrate.
2. TBK1 (Serine/threonine-protein kinase TBK1) down-regulates the quantity of SIKE1 by phosphorylation.
  Evidence (PMID 23649622; Homo sapiens): Mechanism of endogenous regulation of the type I interferon response by suppressor of IκB kinase epsilon (SIKE), a novel substrate of TANK-binding kinase 1 (TBK1). TBK1 phosphorylation of IRF3 and SIKE displayed negative cooperativity.